TRA
Organism: Homo sapiens
Identifier: P0DTU3
Protein name: T cell receptor alpha chain MC.7.G5

Regulation collected from pathway and interaction resources:
ETS1 (Protein C-ets-1) induces transcription of TRA [RegNetwork, TRED, TRRUST, DoRothEA confidence A; PMID 1535773, 2237431]
GATA3 (Trans-acting T-cell-specific transcription factor GATA-3) regulates transcription of TRA [TRRUST, DoRothEA confidence D; PMID 11385613]
POU2F1 (POU domain, class 2, transcription factor 1) regulates transcription of TRA [RegNetwork, TRED, TRRUST, DoRothEA confidence A; PMID 11385613]
POU2F2 (POU domain, class 2, transcription factor 2) regulates transcription of TRA [RegNetwork, TRED, TRRUST, DoRothEA confidence A; PMID 11385613]
SP2 (Transcription factor Sp2) regulates transcription of TRA [TRRUST, DoRothEA confidence D; PMID 1341900]
SP3 (Transcription factor Sp3) regulates transcription of TRA [TRRUST, DoRothEA confidence D; PMID 1341900]
hsa-miR-193;hsa-miR-193a targets the mRNA of TRA [miRTarBase; PMID 34288281]

Intercellular roles and location: plasma membrane, plasma membrane transmembrane, receptor, transmembrane
NetPath pathways: T Cell Receptor (TCR)